A glycan

## Properties
* Mass: 422.3
* Composition: (Glc)2 (P)1

## Reactions
* UDP-D-glucose + D-Glucose 6-phosphate <=> UDP + this glycan (R06043, EC 2.4.1.15)
* this glycan + Orthophosphate <=> D-Glucose 6-phosphate + beta-D-Glucose 1-phosphate (R06044, EC 2.4.1.216)
* H2O + this glycan <=> D-Glucose + D-Glucose 6-phosphate (R06113, EC 3.2.1.122, 3.2.1.93)
* GDP-glucose + D-Glucose 6-phosphate <=> this glycan + GDP (R06125, EC 2.4.1.36)
* UDP-D-glucose + alpha-D-Glucose 6-phosphate <=> UDP + this glycan (R06226, EC 2.4.1.15)
* this glycan + H2O <=> Trehalose + Orthophosphate (R06228, EC 3.1.3.12)
* Trehalose + Protein N(pi)-phospho-L-histidine <=> this glycan + Protein histidine (R06229, EC 2.7.1.201)

This glycan is Trehalose 6-phosphate.
KEGG glycan G09795
Also called: (Glc)2 (P)1

## Comment
* Same as: C00689

## Cross-references
* CCSD
* GlyTouCan: G13781IK
* JCGGDB: JCGG-STR027810
